Compound: Berberine
KEGG compound C00757
Also called: Umbellatine

## Properties
* Formula: C20H18NO4
* Exact mass: 336.1236
* Mol weight: 336.36

## Reactions
* 2 Columbamine + Oxygen <=> 2 Berberine + 2 H2O (R00044, EC 1.21.3.2)
* (S)-Canadine + 2 Oxygen + H+ <=> Berberine + 2 Hydrogen peroxide (R02880, EC 1.3.3.8)
* (R)-Canadine + 2 NADP+ <=> Berberine + 2 NADPH + 2 H+ (R07169, EC 1.5.1.31)

## Pathways
* Isoquinoline alkaloid biosynthesis (map00950)
* Biosynthesis of alkaloids derived from shikimate pathway (map01063)
* Biosynthesis of secondary metabolites (map01110)
* AMPK signaling pathway (map04152)

## Classification
* Phytochemical compounds > Alkaloids > Alkaloids derived from tyrosine > Isoquinoline alkaloids
* Risk category of Japanese OTC drugs > Second-class OTC drugs > Inorganic and organic chemicals > Berberine
* Risk category of Japanese OTC drugs > Third-class OTC drugs > Inorganic and organic chemicals > Coptis rhizome

## Comment
* Drug group: DG01773

## Cross-references
* CAS: 2086-83-1
* PubChem: 4019
* KNApSAcK: C00001819
* PDB-CCD: BER[PDBj]
* NIKKAJI: J7.320B
